Reaction: NADP+ + Reduced thioredoxin <-> H+ + NADPH + Oxidized thioredoxin (SABIO-RK)

Escherichia coli: thioredoxin-disulfide reductase (EC 1.8.1.9), trxB (P0A9P4). Source: A Positive Charge at Position 33 of Thioredoxin Primarily Affects Its Interaction with other Proteins but not Redox Potential (PMID 14744138).
  Oxidized thioredoxin + NADPH + H+ => NADP+ + Reduced thioredoxin; rate law Michaelis-Menten; pH 7, 25 °C; Km(Oxidized thioredoxin) 1.5e-06 ± 1e-07 M, kcat/Km(Oxidized thioredoxin) 1.388e+07 M^-1 s^-1, kcat 20.83 ± 1.667 s^-1, concentration(Oxidized thioredoxin) 1e-07 to 5e-06 M, concentration(unknown compound) 3e-09 to 7e-09 M, concentration(NADPH) 0.00024 M
  H+ + Oxidized thioredoxin + NADPH => NADP+ + Reduced thioredoxin; rate law Michaelis-Menten; pH 7, 25 °C; kcat 17.83 ± 3.333 s^-1, concentration(NADPH) 0.00024 M, kcat/Km(Oxidized thioredoxin) 4.95e+06 M^-1 s^-1, Km(Oxidized thioredoxin) 3.6e-06 ± 3e-07 M, concentration(Oxidized thioredoxin) 2e-07 to 7e-06 M, concentration(unknown compound) 3e-09 to 7e-09 M
Escherichia coli: thioredoxin-disulfide reductase (EC 1.8.1.9), trxB (P0A9P4). Source: Human thioredoxin reactivity-structure/function relationship (PMID 2176490).
  NADPH + Oxidized thioredoxin + H+ => Reduced thioredoxin + NADP+; pH 8, 30 °C; concentration(unknown compound) 1e-08 M, Km(Oxidized thioredoxin) 1e-05 M, concentration(Oxidized thioredoxin) 0 to 2e-05 M, concentration(NADPH) 0.00015 M
Methanosarcina acetivorans: thioredoxin-disulfide reductase (EC 1.8.1.9), MA_1368 (Q8TR16), MA_4683 (Q8TR15). Source: Molecular characterization of the thioredoxin system from Methanosarcina acetivorans (PMID 25112424).
  Oxidized thioredoxin + H+ + NADPH => NADP+ + Reduced thioredoxin; rate law Michaelis-Menten; recombinant; kcat/Km(Oxidized thioredoxin) 1.367e+04 M^-1 s^-1, Km(Oxidized thioredoxin) 8.6e-05 ± 5e-06 M, kcat 1.175 s^-1, concentration(unknown compound) 5e-07 M, concentration(NADPH) 0.0001 M
Mus musculus: thioredoxin-disulfide reductase (EC 1.8.1.9), Txnrd3 (Q99MD6). Source: Selenoprotein oxidoreductase with specificity for thioredoxin and glutathione systems (PMID 11259642).
  H+ + NADPH + Oxidized thioredoxin => Reduced thioredoxin + NADP+; tissue testis; cofactor FAD; rate law Michaelis-Menten; pH 7, 25 °C; concentration(NADPH) 0.0002 M, concentration(Oxidized thioredoxin) 6.9e-08 to 6.9e-07 M, kcat 5.667 s^-1, Km(Oxidized thioredoxin) 3e-06 M
Mus musculus: thioredoxin-disulfide reductase (EC 1.8.1.9), Txnrd1 (Q9JMH6). Source: Selenoprotein oxidoreductase with specificity for thioredoxin and glutathione systems (PMID 11259642).
  H+ + Oxidized thioredoxin + NADPH => Reduced thioredoxin + NADP+; tissue liver; cofactor FAD; rate law Michaelis-Menten; pH 7, 25 °C; kcat 9.833 s^-1, Km(Oxidized thioredoxin) 4.73e-06 M, concentration(NADPH) 0.0002 M, concentration(Oxidized thioredoxin) 6.9e-08 to 6.9e-07 M
Plasmodium falciparum: thioredoxin-disulfide reductase (EC 1.8.1.9), TRXR (Q25861). Source: Mechanism-based inactivation of thioredoxin reductase from Plasmodium falciparum by Mannich bases. Implication for cytotoxicity (PMID 14609342).
  H+ + Oxidized thioredoxin + NADPH => Reduced thioredoxin + NADP+; inhibited by 1-(2-Chlorophenyl)-5-(N-dimethylamino)-pent-2-en-3-one; concentration(1-(2-Chlorophenyl)-5-(N-dimethylamino)-pent-2-en-3-one) 0 to 1e-05 M, concentration(Oxidized thioredoxin) 2.1e-05 M, concentration(Enzyme) 1.5e-06 M, IC50(1-(2-Chlorophenyl)-5-(N-dimethylamino)-pent-2-en-3-one) 1.1e-06 M, concentration(NADPH) 0.00021 M
Pseudomonas fluorescens: thioredoxin-disulfide reductase (EC 1.8.1.9), Q93HX6. Source: The D-glucosaminate dehydratase alpha-subunit from Pseudomonas fluorescens exhibits thioredoxin reductase activity (PMID 12686150).
  H+ + NADPH + Oxidized thioredoxin => Reduced thioredoxin + NADP+; rate law Michaelis-Menten; pH 8, 25 °C; concentration(unknown compound) 0.009 mg/ml, concentration(Oxidized thioredoxin) 2e-06 to 5e-05 M, Km(Oxidized thioredoxin) 4.4e-06 M, Vmax 2.5e-06 katal g^-1
  NADPH + H+ + Oxidized thioredoxin => Reduced thioredoxin + NADP+; rate law Michaelis-Menten; pH 8, 25 °C; concentration(unknown compound) 0.009 mg/ml, Vmax 2.5e-06 katal g^-1, Km(NADPH) 1.13e-05 M, concentration(NADPH) 2.6e-06 to 4e-05 M
Rattus norvegicus: thioredoxin-disulfide reductase (EC 1.8.1.9), Txnrd1 (O89049). Source: Interactions of quinones with thioredoxin reductase: a challenge to the antioxidant role of the mammalian selenoprotein (PMID 14604985).
  H+ + Oxidized thioredoxin + NADPH => Reduced thioredoxin + NADP+; rate law Ping Pong; recombinant; pH 7, 25 °C; kcat/Km(NADPH) 3.05e+06 ± 2e+05 M^-1 s^-1, concentration(NADPH) 1e-05 to 0.0001 M, kcat 20 ± 1 s^-1, kcat/Km(Oxidized thioredoxin) 1.06e+06 ± 1e+05 M^-1 s^-1
  NADP+ + Reduced thioredoxin => H+ + NADPH + Oxidized thioredoxin; rate law Ping Pong; recombinant; pH 7, 25 °C; concentration(NADP+) 5e-05 to 0.0005 M, kcat/Km(Reduced thioredoxin) 2.18e+06 ± 1.5e+05 M^-1 s^-1, kcat/Km(NADP+) 4.15e+05 ± 2.5e+04 M^-1 s^-1, concentration(Reduced thioredoxin) 1e-05 to 8e-05 M, kcat 16.5 ± 1 s^-1
Solanum lycopersicum: thioredoxin-disulfide reductase (EC 1.8.1.9). Source: Isolation and characterization of thioredoxin and NADPH- dependent thioredoxin reductase from tomato (Solanum lycopersicum) (PMID 22027005).
  NADPH + H+ + Oxidized thioredoxin => Reduced thioredoxin + NADP+; tissue leaf; cofactor FAD; rate law Michaelis-Menten; recombinant; concentration(Oxidized thioredoxin) 0 to 1e-05 M, Km(Oxidized thioredoxin) 3.1e-07 M, kcat/Km(Oxidized thioredoxin) 1.23e+06 M^-1 s^-1, Vmax 1.883e-08 mol/s, concentration(unknown compound) 5e-08 M, kcat 0.38 s^-1
  NADPH + H+ + Oxidized thioredoxin => NADP+ + Reduced thioredoxin; tissue leaf; cofactor FAD; rate law Michaelis-Menten; recombinant; concentration(Oxidized thioredoxin) 6e-06 M, concentration(unknown compound) 1e-07 M, Km(NADPH) 2.35e-06 M, kcat 0.35 s^-1, kcat/Km(NADPH) 1.5e+05 M^-1 s^-1